Reaction: H2O + 4-Methylumbelliferyl-beta-D-xylobioside <-> beta-D-Xylose + 4-Methylumbelliferone (SABIO-RK)
MetaNetX Reaction: MNXR129888

Cellvibrio japonicus: endo-1,4-beta-xylanase (EC 3.2.1.8), xyn11A (Q59674). Source: Substrate specificity in glycoside hydrolase family 10. Tyrosine 87 and leucine 314 play a pivotal role in discriminating between glucose and xylose binding in the proximal active site of Pseudomonas cellulosa xylanase 10A (PMID 10767281).
  - H2O + 4-Methylumbelliferyl-beta-D-xylobioside => 4-Methylumbelliferone + beta-D-Xylose; recombinant; pH 7.2, 37 °C; kcat/Km(4-Methylumbelliferyl-beta-D-xylobioside) 1.722e+05 M^-1 s^-1, Km(4-Methylumbelliferyl-beta-D-xylobioside) 0.000401 ± 6.2e-05 M, kcat 70.6 ± 7.933 s^-1
  - H2O + 4-Methylumbelliferyl-beta-D-xylobioside => 4-Methylumbelliferone + beta-D-Xylose
  - H2O + 4-Methylumbelliferyl-beta-D-xylobioside => beta-D-Xylose + 4-Methylumbelliferone